Tetrahydrofolate interconversion in Desulforapulum autotrophicum (strain ATCC 43914 / DSM 3382 / VKM B-1955 / HRM2) (Desulfobacterium autotrophicum)

Class: One-carbon metabolism

Member: Formate--tetrahydrofolate ligase, gene fhs (HRM2_16700), UniProt C0QAX9, EC 6.3.4.3
  (6S)-5,6,7,8-tetrahydrofolate + formate + ATP = (6R)-10-formyltetrahydrofolate + ADP + phosphate [RHEA:20221]
  Evidence for the pathway: by sequence model
Member: Bifunctional protein FolD, gene folD (HRM2_16710), UniProt C0QAY0, EC 1.5.1.5, 3.5.4.9
  (6R)-5,10-methylene-5,6,7,8-tetrahydrofolate + NADP(+) = (6R)-5,10-methenyltetrahydrofolate + NADPH [RHEA:22812]
  (6R)-5,10-methenyltetrahydrofolate + H2O = (6R)-10-formyltetrahydrofolate + H(+) [RHEA:23700]
  Function: Catalyzes the oxidation of 5,10-methylenetetrahydrofolate to 5,10-methenyltetrahydrofolate and then the hydrolysis of 5,10-methenyltetrahydrofolate to 10-formyltetrahydrofolate.
  Evidence for the pathway: by sequence model
Member: Serine hydroxymethyltransferase, gene glyA (HRM2_31300), UniProt C0QKX3, EC 2.1.2.1
  (6R)-5,10-methylene-5,6,7,8-tetrahydrofolate + glycine + H2O = (6S)-5,6,7,8-tetrahydrofolate + L-serine [RHEA:15481]
  Cofactors: pyridoxal 5'-phosphate
  Location: Cytoplasm
  Function: Catalyzes the reversible interconversion of serine and glycine with tetrahydrofolate (THF) serving as the one-carbon carrier. This reaction serves as the major source of one-carbon groups required for the biosynthesis of purines, thymidylate, methionine, and other important biomolecules. Also exhibits THF-independent aldolase activity toward beta-hydroxyamino acids, producing glycine and aldehydes, via a retro-aldol mechanism.
  Evidence for the pathway: by sequence model
